Regulator: ATM (ATM serine/threonine kinase) (part 1 of 2)
Species: Homo sapiens
Database: CollecTRI2
Regulator class: candidate transcription cofactor
Content: signed links from curated resources and from text mining of abstracts (ExTRI2); counts in brackets are statements of an increase or a decrease

Activated targets (266):
- VCPIP1: ExTRI2; PMID 32649882
- NFAT5: ExTRI2 (8 up, 0 down); PMID 15173573, 16728507, 22768306
- PRKDC: ExTRI2 (5 up, 2 down); PMID 36778257, 37309889, 22841545, 20304914, 10906134, 18246480, 22226932, 23836881 and 4 more
- SP7: ExTRI2; PMID 16644862
- RPA1: ExTRI2; PMID 19647003, 10473346
- JAK2: ExTRI2; PMID 25210801
- TFAM: ExTRI2 (2 up, 0 down); PMID 29856906, 33290271
- RAD51: ExTRI2 (6 up, 3 down); PMID 37020276, 35176943, 16004968, 23087057, 36844627, 28962138, 24480460, 31025879 and 3 more
- FAS: ExTRI2, TRRUST (5 up, 0 down); PMID 19502594, 36185307, 25738893, 22086658
- ENPP2: ExTRI2 (2 up, 0 down); PMID 28968864
- EDN1: ExTRI2; PMID 24136229
- MEN1: ExTRI2; PMID 23648481, 20175450
- RAD50: ExTRI2; PMID 22207345, 17526493, 29340025
- EXO1: ExTRI2; PMID 37227155, 35059327
- IL18 (interleukin 18): ExTRI2; PMID 32958778
- SOD2: ExTRI2 (4 up, 0 down); PMID 28849346
- SNAI1: ExTRI2 (4 up, 1 down); PMID 33450239, 27542403, 22923499, 23891091, 31031861
- IL12B: ExTRI2; PMID 26403661
- FN1: ExTRI2; PMID 25480384
- CCN2: ExTRI2 (2 up, 0 down); PMID 31990056, 25480384
- CD274: ExTRI2 (9 up, 5 down); PMID 36326481, 30961670, 37732622, 31291716, 29568923, 34301812, 31101760, 30941308 and 5 more
- FOXO3: ExTRI2; PMID 32798974
- CEACAM1: ExTRI2 (2 up, 0 down); PMID 23552604
- VDR: ExTRI2; PMID 22207345
- XPA: ExTRI2; PMID 20451471
- SKP2: ExTRI2; PMID 24280901
- PNKP: ExTRI2 (2 up, 0 down); PMID 21637298, 23042680, 30956058, 21824916
- CDKN1A: ExTRI2, TRRUST (66 up, 17 down); PMID 12420214, 16952553, 12782595, 25480384, 23585524, 21532626, 32973968, 33061640 and 63 more
- ATAD1: ExTRI2; PMID 36362897
- CCNE1: ExTRI2; PMID 35303867
- TSC2: ExTRI2; PMID 20890104, 20160076
- SLC6A12: ExTRI2; PMID 15173573
- IGF1R: ExTRI2, TRRUST (4 up, 1 down); PMID 11172010, 15345673
- CDKN1C: ExTRI2; PMID 25195859
- OGG1: ExTRI2; PMID 28494839
- ABCA2 (ATP binding cassette subfamily A member 2): ExTRI2; PMID 35303867
- GNB5: ExTRI2; PMID 35006981
- STAT3: ExTRI2 (2 up, 0 down); PMID 28337983, 16141284
- HK2: ExTRI2; PMID 37932830
- RRM2B: ExTRI2; PMID 23939379, 19015526
- MEF2D: ExTRI2; PMID 24672010
- TTC5: ExTRI2 (2 up, 0 down); PMID 18833288, 22362889
- CDS1: ExTRI2 (6 up, 0 down); PMID 15509799, 12111733, 11025670, 11746983, 10848581, 11313465, 24647101
- MMP3: ExTRI2 (4 up, 0 down); PMID 26528698
- ASPRV1: ExTRI2 (2 up, 0 down); PMID 29352261, 32785991
- CHEK1: ExTRI2 (19 up, 0 down); PMID 18922873, 16137202, 15870257, 16335257, 18375193, 11553781, 15784732, 21669563 and 34 more
- BRCA1: ExTRI2 (6 up, 4 down); PMID 10608806, 16335257, 15604286, 15557798, 10866324, 28494839, 17616632, 23087057 and 15 more
- BUB1: ExTRI2; PMID 22071147
- CTSD: ExTRI2; PMID 28341201
- MATK (megakaryocyte-associated tyrosine kinase): ExTRI2; PMID 16731925
- FBXO31: ExTRI2 (3 up, 1 down); PMID 30171069, 29343641, 19412162, 26124108
- ITCH: ExTRI2; PMID 23435430
- MAPKAPK2: ExTRI2 (2 up, 0 down); PMID 26269117, 37408221
- PARP1: ExTRI2; PMID 37463936, 22226932, 9934867
- DGCR8: ExTRI2 (2 up, 0 down); PMID 34188037
- MAP3K7: ExTRI2 (3 up, 0 down); PMID 21606198, 36583708, 35154904
- BAX: ExTRI2, TRRUST (7 up, 4 down); PMID 16214353, 19151707, 9398851, 23887629, 29333953, 26205951, 22086658, 21572256 and 3 more
- CDK6: ExTRI2; PMID 27708248
- PAN2: ExTRI2; PMID 33097710
- HIPK2: ExTRI2 (3 up, 0 down); PMID 17332358, 30710753, 18536714
- DCK: ExTRI2 (4 up, 1 down); PMID 26620371, 25101980
- ATR: ExTRI2 (11 up, 3 down); PMID 30317028, 16327781, 19279141, 31184714, 16431910, 17272272, 29279380, 17124492 and 6 more
- KLRK1: ExTRI2, TRRUST (3 up, 1 down); PMID 19767562, 31211693, 26439264, 37732622
- CDKN2B-AS1: ExTRI2 (2 up, 0 down); PMID 23416462
- ADH5: ExTRI2; PMID 33245190
- SOX2: ExTRI2; PMID 32739873
- LRP8: ExTRI2; PMID 30343341
- PPA1: ExTRI2 (3 up, 0 down); PMID 17283141, 17008050
- RRM2: ExTRI2 (4 up, 0 down); PMID 19088860, 19416980, 22403396
- ABCC2: ExTRI2 (3 up, 0 down); PMID 23381786, 30106453
- TRIM37 (tripartite motif containing 37): ExTRI2; PMID 32855208
- CDKN3: ExTRI2 (2 up, 0 down); PMID 38137027, 32037450
- STK3 (serine/threonine kinase 3): ExTRI2; PMID 19962312
- PRKAA1: ExTRI2 (2 up, 1 down); PMID 20615625, 18431490
- H2AX: ExTRI2 (11 up, 4 down); PMID 18755145, 6550948, 21589897, 34180140, 19151707, 25263469, 37373296, 12813460 and 30 more
- HFM1: ExTRI2; PMID 15177184
- CDKN2B: ExTRI2 (3 up, 1 down); PMID 30355646, 23416462, 28799829, 25504755
- CASP3: ExTRI2 (8 up, 1 down); PMID 25608836, 12598732, 31435664, 36844627, 19302790, 26205951, 27838786, 29434894 and 2 more
- BCLAF1 (BCL2 associated transcription factor 1): ExTRI2; PMID 26794446
- VCL: ExTRI2; PMID 34180140
- CDKN2A: ExTRI2 (2 up, 1 down); PMID 30355646, 23754744, 36319700, 17097049, 36439585
- ZEB1: ExTRI2 (4 up, 0 down); PMID 30975015, 30257380, 25086746, 34732098, 31783584
- ITGAV: ExTRI2; PMID 22094875
- CIITA (class II major histocompatibility complex transactivator): ExTRI2; PMID 33619341
- CEP72: ExTRI2; PMID 37349788
- HNF1A: ExTRI2; PMID 24821553
- LIN9: ExTRI2; PMID 37349788
- ABCA5: ExTRI2; PMID 35303867
- AVEN: ExTRI2; PMID 20935510
- IRF1: ExTRI2 (7 up, 1 down); PMID 33619341, 12420214, 31920336, 25319519, 30144461
- DDX11 (DEAD/H-box helicase 11): ExTRI2; PMID 38007537
- LY6D: ExTRI2; PMID 23075424
- HDAC1: ExTRI2; PMID 17008050
- HOXA9: ExTRI2; PMID 19951990
- CCR7: ExTRI2; PMID 29420126
- CDK4: ExTRI2 (2 up, 0 down); PMID 27708248, 25043304
- CAMK2G: ExTRI2; PMID 10403399
- AIFM1: ExTRI2; PMID 27197168
- ADIPOQ: ExTRI2; PMID 25683718
- HSD3B1: ExTRI2; PMID 27965370
- BTG2: ExTRI2; PMID 16541306
- CASP9: ExTRI2; PMID 27838786
- ATG13: ExTRI2; PMID 35035775
- PDHA1: ExTRI2; PMID 32641713
- FOXP3 (forkhead box P3): ExTRI2; PMID 32798974
- BAK1: ExTRI2; PMID 29333953
- TOPBP1: ExTRI2; PMID 19279141, 38137027
- IRF7 (interferon regulatory factor 7): ExTRI2 (2 up, 2 down); PMID 25520509, 21357441
- CS: ExTRI2 (2 up, 1 down); PMID 19029835, 15837784, 37770443
- MCM8: ExTRI2; PMID 37349788
- TRIM29: ExTRI2 (3 up, 0 down); PMID 27535224
- MAPK9 (mitogen-activated protein kinase 9): ExTRI2; PMID 10612394
- NDRG2 (NDRG family member 2): ExTRI2; PMID 28581443
- RAD9A: ExTRI2; PMID 11278446, 38137027, 22453082
- LATS1 (large tumor suppressor kinase 1): ExTRI2; PMID 19962312
- FOLR1: ExTRI2; PMID 37269960
- IFNB1: ExTRI2; PMID 24799566
- SLC2A1: ExTRI2, TRRUST (3 up, 2 down); PMID 20676049, 23776597, 32641713, 25101238
- PTGS2: ExTRI2; PMID 35271999
- MYOD1: ExTRI2; PMID 37681900
- ABL1: ExTRI2 (13 up, 0 down); PMID 20798688, 9747637, 10906134, 9168117, 11114745, 17363963, 9916993, 15655364 and 2 more
- PTPA: ExTRI2; PMID 20581453, 17616632
- IL6: ExTRI2 (3 up, 1 down); PMID 22422937, 24884546, 19597488
- TXK: ExTRI2; PMID 20798688
- EGFR: ExTRI2 (2 up, 0 down); PMID 31859574
- TERF2: ExTRI2 (2 up, 0 down); PMID 20535839, 19398584
- SLX4: ExTRI2; PMID 21655083, 19596236
- AKT1: ExTRI2 (17 up, 2 down); PMID 15546863, 20003097, 18534819, 22739265, 31400158, 23724874, 18413665, 32394671 and 12 more
- CD226: ExTRI2 (2 up, 0 down); PMID 19098271
- HIF1A: ExTRI2 (3 up, 4 down); PMID 20676049, 27918549, 37674118, 32504031, 28881600, 23085754
- ZFHX3: GOA
- SLC4A1AP: ExTRI2; PMID 36060052
- KLRC1: ExTRI2 (3 up, 0 down); PMID 24190430, 20028385
- PINK1 (PTEN induced kinase 1): ExTRI2; PMID 27089984
- CYP1B1: ExTRI2; PMID 21645525
- MAPK14: ExTRI2 (5 up, 0 down); PMID 23993957, 37408221, 36319700, 26269117, 18560558, 30389168
- CXCL10: ExTRI2; PMID 37048082
- FOXO1: ExTRI2; PMID 32798974
- MMP9: ExTRI2 (5 up, 0 down); PMID 23681803, 31020875
- MBP: ExTRI2; PMID 10438731
- CCNG2: ExTRI2; PMID 22589537
- PDGFRB: ExTRI2, GOA (2 up, 0 down); PMID 20876357
- CXCL12: ExTRI2; PMID 37732622
- HLA-DRB4: ExTRI2 (2 up, 0 down); PMID 36185307, 22086658, 23523585
- CD163: ExTRI2; PMID 31291716
- SMAD1: ExTRI2 (2 up, 0 down); PMID 25757624, 22588298
- MAPK8: ExTRI2 (3 up, 2 down); PMID 17804421, 36319700, 17084707, 17084711
- KCND2: ExTRI2; PMID 37373296
- CYP1A1: ExTRI2; PMID 21645525
- CDKN1B: ExTRI2 (4 up, 3 down); PMID 31959038, 27268868, 24100703, 17634425, 24280901, 27611996, 19544430, 19095450
- PDGFRA: ExTRI2; PMID 26984279
- NOS3: ExTRI2; PMID 32394671
- BLM: ExTRI2; PMID 15177184, 19022408
- COX4I1: ExTRI2 (2 up, 0 down); PMID 21266166
- PELI1: ExTRI2; PMID 30952868
- PRUNE2: ExTRI2 (3 up, 0 down); PMID 31170959
- TERF1: ExTRI2, TRRUST (2 up, 1 down); PMID 17694070, 20535839, 11375976, 11744712, 22266654, 17717821
- TP53BP1 (tumor protein p53 binding protein 1): ExTRI2 (3 up, 0 down); PMID 11331310, 22355127, 22508511, 21224259, 19667071, 21680038, 18644834, 17553757 and 6 more
- ATF3: ExTRI2 (5 up, 0 down); PMID 12833146, 29940414, 25185156, 25521189
- PML: ExTRI2; PMID 17616632, 21088254
- STAT5A: ExTRI2; PMID 25210801
- TNFRSF10B: ExTRI2, TRRUST (3 up, 1 down); PMID 19351839, 11756185, 36185307, 10597242, 22086658, 23523585
- PMS1: ExTRI2; PMID 15226443
- CXCL3: ExTRI2 (4 up, 1 down); PMID 30654169, 37483094
- TP53: ExTRI2 (159 up, 24 down); PMID 23380026, 20535839, 15604286, 16137202, 17172419, 16849690, 15175154, 15557798 and 223 more
- IL1B (interleukin 1 beta): ExTRI2; PMID 27421701
- NDE1: ExTRI2; PMID 37349788
- SENP2: ExTRI2; PMID 21777808
- MICB: ExTRI2 (3 up, 0 down); PMID 18395517, 30483783, 18644891
- IFNA1: ExTRI2 (2 up, 0 down); PMID 28377530, 29348882
- WEE1: ExTRI2; PMID 33915913
- SYK: ExTRI2; PMID 37333340
- MAPK1: ExTRI2 (3 up, 0 down); PMID 22576881, 29280173, 11821415
- CASP2: ExTRI2 (2 up, 0 down); PMID 24309929, 31427511
- CHEK2 (checkpoint kinase 2): ExTRI2 (70 up, 2 down); PMID 17172419, 16137202, 18922873, 15604286, 10435585, 20959117, 22420423, 16335257 and 100 more
- ATRIP: ExTRI2 (2 up, 0 down); PMID 19279141
- KHSRP: ExTRI2; PMID 21329874
- BMAL1: ExTRI2; PMID 36725890
- MYOG: ExTRI2; PMID 37681900
- SERPINE1: ExTRI2 (5 up, 0 down); PMID 25480384, 15735814, 36681663
- RELA: ExTRI2; PMID 37292767
- POU3F1: ExTRI2; PMID 31212703
- APOBEC3B: ExTRI2 (2 up, 0 down); PMID 31914134, 33323971
- NBN: ExTRI2 (11 up, 0 down); PMID 10608806, 15604286, 16335257, 17172419, 21224259, 19229246, 17151099, 19647003 and 25 more
- SMC1A: ExTRI2 (2 up, 0 down); PMID 17172419, 15604286, 15279810, 18375193, 17429352, 20959117, 19229246, 11877377 and 9 more
- VTCN1 (V-set domain containing T cell activation inhibitor 1): ExTRI2; PMID 36044789
- KCNQ2: ExTRI2; PMID 37373296
- ULBP1 (UL16 binding protein 1): ExTRI2 (3 up, 0 down); PMID 28197392, 19414815
- S100A11: ExTRI2; PMID 26699800
- XRCC6: ExTRI2; PMID 10692474
- NFKB2: ExTRI2; PMID 21131783
- CMTM6: ExTRI2 (2 up, 0 down); PMID 31291716
- G6PD: ExTRI2 (4 up, 1 down); PMID 21157431, 27791036, 21467295, 29991649
- MUL1 (mitochondrial E3 ubiquitin protein ligase 1): ExTRI2; PMID 23435430
- SENP1: ExTRI2; PMID 21777808
- BECN1: ExTRI2; PMID 31260798, 31777559, 26269117, 35426771
- MICA: ExTRI2 (4 up, 0 down); PMID 24726882, 18644891, 17405908
- E2F1: ExTRI2, GOA (14 up, 4 down); PMID 28344092, 30355646, 19391166, 15494392, 35835838, 17638302, 22593008, 11459832 and 6 more
- MIR130A: ExTRI2; PMID 26494558
- DCTN6 (dynactin subunit 6): ExTRI2 (3 up, 1 down); PMID 24100703, 17634425, 19095450, 24280901
- HIC1: ExTRI2; PMID 27935866, 33756345
- ARIH1: ExTRI2; PMID 25624349
- MLIP: ExTRI2; PMID 24886358
- DYRK2: ExTRI2; PMID 18599021
- BBC3: ExTRI2 (8 up, 2 down); PMID 19151707, 22544329, 18089799, 21389785, 23058634, 19018867, 22086658, 25937999 and 2 more
- NUMA1: ExTRI2; PMID 35628590
- ZSCAN4: ExTRI2; PMID 29712904
- LPL: ExTRI2; PMID 17084711
- DBF4: ExTRI2; PMID 22123827, 37349788
- CXCL8: ExTRI2 (5 up, 1 down); PMID 22422937, 24068928, 24413629
- PPARG: ExTRI2; PMID 25683718, 28942920
- MGMT: ExTRI2; PMID 19951990
- HNRNPK: ExTRI2; PMID 23343766, 16360036
- DUSP10: ExTRI2; PMID 11850813
- FOXF1: ExTRI2; PMID 37989727
- CREB1: ExTRI2 (2 up, 1 down); PMID 23814058, 32394671, 17209043
- PKM: ExTRI2 (2 up, 0 down); PMID 30799198, 32641713
- MCL1: ExTRI2, TRRUST (4 up, 0 down); PMID 20164679, 29297932
- DVL2: ExTRI2; PMID 30929997
- NRF1: ExTRI2; PMID 30642892
- HSP90B2P: ExTRI2 (2 up, 0 down); PMID 33812073
- NFS1: ExTRI2 (2 up, 0 down); PMID 35696854
- IER3: ExTRI2 (2 up, 0 down); PMID 20467439
- MLH1: ExTRI2 (3 up, 0 down); PMID 15226443, 20709753, 21864706
- PLK3: ExTRI2 (3 up, 0 down); PMID 32551582, 11551930, 11447225
- CXCR2: ExTRI2; PMID 31291716
- GATA4: ExTRI2 (2 up, 0 down); PMID 29565449, 26404840
- XIAP: ExTRI2; PMID 27494891
- FANCI: ExTRI2; PMID 17412408, 37483094
- VLDLR: ExTRI2; PMID 30343341
- MMP13: ExTRI2 (5 up, 1 down); PMID 27556690, 26528698
- IRS1 (insulin receptor substrate 1): ExTRI2; PMID 22941977
- SPIC: ExTRI2; PMID 26834154
- CEBPA (CCAAT enhancer binding protein alpha): ExTRI2; PMID 25683718
- CD8A: ExTRI2; PMID 31849966
- ALKBH8: ExTRI2; PMID 20308323
- ITGA8: GOA; PMID 20876357
- FLCN: ExTRI2; PMID 35301243
- FBXO5: ExTRI2; PMID 26939887
- METTL3: ExTRI2 (2 up, 0 down); PMID 32615088, 34485508
- POLA1: ExTRI2; PMID 37349788
- MAP2K4: ExTRI2; PMID 17804421
- BCL2L1 (BCL2 like 1): ExTRI2 (3 up, 0 down); PMID 26943323, 20980256
- HPGDS: ExTRI2; PMID 26469940
- RASSF1: ExTRI2 (2 up, 0 down); PMID 19962312, 22389451, 19951990, 22577550
- NFU1 (NFU1 iron-sulfur cluster scaffold): ExTRI2 (2 up, 0 down); PMID 35696854
- MAPK12: ExTRI2; PMID 10848581
- COL3A1: GOA; PMID 20876357
- LMNA: ExTRI2; PMID 35721517
- UCHL3 (ubiquitin C-terminal hydrolase L3): ExTRI2; PMID 27941124
- ABCG2: ExTRI2 (3 up, 0 down); PMID 23381786, 30106453
- IFI16: ExTRI2; PMID 27063514
- CTNNB1: ExTRI2; PMID 30929997
- TP73: ExTRI2; PMID 19763917, 20798688
- CDH1: ExTRI2; PMID 27542403
- AHR: ExTRI2; PMID 25878193
- ULK1: ExTRI2 (6 up, 0 down); PMID 24737504, 34490108, 26344566, 32983965, 22240589, 29405820
- SCGB1A1: ExTRI2; PMID 35196880
- PRKAA2: ExTRI2 (2 up, 0 down); PMID 21322649, 24737504, 36408163
- CDKN2C (cyclin dependent kinase inhibitor 2C): ExTRI2; PMID 37349788
- PRNP (prion protein (Kanno blood group)): ExTRI2 (4 up, 0 down); PMID 33767435, 19064990, 24339999
- SLC6A3: ExTRI2; PMID 21922345
- LRRK2: ExTRI2; PMID 28973420
- XRCC3: ExTRI2; PMID 31618626, 23438602
- CASP8: ExTRI2 (2 up, 0 down); PMID 22493319, 24530529
- BIRC3: ExTRI2; PMID 12364740

Repressed targets (134):
- ACACA (acetyl-CoA carboxylase alpha): ExTRI2; PMID 21638027
- AICDA (activation induced cytidine deaminase): ExTRI2 (1 up, 1 down); PMID 24729610, 36603026, 19898425
- APOB (apolipoprotein B): ExTRI2; PMID 15863839
- APOH (apolipoprotein H): ExTRI2; PMID 30343341
- APP (amyloid beta precursor protein): ExTRI2; PMID 27176072
- ARID1A (AT-rich interaction domain 1A): ExTRI2 (1 up, 1 down); PMID 31210753
- BAG6 (BAG cochaperone 6): ExTRI2; PMID 37296624
- BCL2 (BCL2 apoptosis regulator): ExTRI2, TRRUST (0 up, 3 down); PMID 16214353, 36844627, 37674118, 16636671
- BID (BH3 interacting domain death agonist): ExTRI2 (1 up, 1 down); PMID 16122426, 17429352, 23470523, 22446738, 23069655, 19119425
- BMI1 (BMI1 proto-oncogene, polycomb ring finger): ExTRI2 (1 up, 2 down); PMID 21305053, 23197859
- CABIN1 (calcineurin binding protein 1): ExTRI2; PMID 23303793
- CBS (cystathionine beta-synthase): ExTRI2; PMID 35696854
- CCDC6 (coiled-coil domain containing 6): ExTRI2; PMID 22655027, 25885523, 24059746, 27372520, 23145146, 23108047, 30909182
- CCNA2 (cyclin A2): ExTRI2 (1 up, 1 down); PMID 9488036
- CCNB1 (cyclin B1): ExTRI2 (0 up, 2 down); PMID 30223653, 31816347
- CCND1 (cyclin D1): ExTRI2 (10 up, 13 down); PMID 23776433, 25486524, 20506465, 27708248, 19903334, 37385965, 19364503, 31821699 and 4 more
- CCND3 (cyclin D3): ExTRI2 (0 up, 3 down); PMID 27327568, 19095450
- CDC25A (cell division cycle 25A): ExTRI2 (1 up, 5 down); PMID 12447371, 17616632, 24706497, 11298456, 12676583, 14517313, 36526012
- CDC25C (cell division cycle 25C): ExTRI2 (2 up, 3 down); PMID 22842784, 23693077, 22871320, 17616632, 30223653, 16645841, 21924579, 32518522 and 1 more
- CDC7 (cell division cycle 7): ExTRI2; PMID 15220931
- CDK1 (cyclin dependent kinase 1): ExTRI2 (1 up, 4 down); PMID 17242184, 36765693, 30223653, 20371347, 31816347, 24505404
- CDK2 (cyclin dependent kinase 2): ExTRI2 (1 up, 4 down); PMID 31821699, 15220931, 35303867, 31816347, 9488036
- CDK8 (cyclin dependent kinase 8): ExTRI2; PMID 34329458
- CDKN2D (cyclin dependent kinase inhibitor 2D): ExTRI2 (1 up, 1 down); PMID 25043304, 23593412
